LINC00964 (Homo sapiens): relations recorded in Comparative Toxicogenomics Database

LINC00964 is affected by S-(1,2-dichlorovinyl)-L-cysteine [PMID 35811015]; benzo[a]pyrene [PMID 27901495]; cisplatin [PMID 27392435]; cyclosporin A [PMID 27989131]; lipopolysaccharide [PMID 35811015]; nickel atom [PMID 24768652].